Organism: Homo sapiens

Regulation collected from pathway and interaction resources:
- Binding partners, no direction known: SGCB [HuRI, IntAct; PMID 32296183]

Target: SGCZ
Identifier: Q08AT0